hsa-miR-4737
Mus musculus, miRTarBase

Content: experimentally tested microRNA to target interactions; genes are those of the organism named

Weak evidence from HITS-CLIP聽, PMID 24038734 (2):
- Tecpr2 (tectonin beta-propeller repeat containing 2)
- Hmox1 (heme oxygenase 1)
